Pathway figure: Cell death mechanisms mediated by FTY720 in fission yeast
Paper: More than Just an Immunosuppressant: The Emerging Role of FTY720 as a Novel Inducer of ROS and Apoptosis. Teruaki Takasaki, et al. Oxid Med Cell Longev. 2018;2018:4397159. PMC5896217, F2
Text mining of the figure suggests these Homo sapiens genes: MAPK9, PPP3CB, PPP3CC, PPP3CA, PPP3R1, PPP3R2

Caption: Cell death mechanisms mediated by FTY720 in fission yeast. (a) FTY720 stimulates production of ROS, which causes growth defects. Cytotoxicity of FTY720 is more pronounced in the cells that lack the components of the SAPK signaling pathway. (b) FTY720 stimulates Ca2+ influx, thereby stimulating calcineurin signaling. Cells lacking the components of the Ca2+/calcineurin signaling pathway are hypersensitive to FTY720.
